Organism: Rattus norvegicus
Source: PhosphoSitePlus regulatory sites

Modified sites with a known effect (1):
- S204 phosphorylation: KPSFESSsPKPSG__ | function: protein stabilization | note: resistant to proteases in vitro which are increased during DEN-induced hepatocarcinogenesis | PMID 11104689

Protein: Mgmt (O-6-methylguanine-DNA methyltransferase)
Protein type: Apoptosis; DNA repair, damage; EC 2.1.1.63; METHYLTRANSFERASE; Methyltransferase; Nuclear receptor co-regulator
UniProt: P24528
